Other interleukin signaling

Organism: Homo sapiens
Source: Reactome R-HSA-449836; GO: cytokine-mediated signaling pathway (GO:0019221)

Interleukins are low molecular weight proteins that bind to cell surface receptors and act in an autocrine and/or paracrine fashion. They were first identified as factors produced by leukocytes but are now known to be produced by many other cells throughout the body. They have pleiotropic effects on cells which bind them, impacting processes such as tissue growth and repair, hematopoietic homeostasis, and multiple levels of the host defense against pathogens where they are an essential part of the immune system.
References, PMID: 21377040

Part of: Signaling by Interleukins

Steps, following the curated links (steps without a link are placed after those that make their inputs):

1. IL34 dimerizes
Inputs: 2 IL34
Outputs: IL34 dimer
Location: extracellular region
interleukin-34 (IL34) was identified as a potent activator of monocytes and macrophages, signaling through Colony-stimulating factor-1 (CSF1) receptor (CSF1R) with a distinct tissue distribution from CSF1 (Lin et al. 2008). IL34 and CSF1 share many functional properties. IL34 has no appreciable sequence similarity with any other protein but shares a four-helix bundle structure seen in CSF1 (Garceau et al. 2010, Liu et al. 2012). IL34 forms a noncovalently linked dimer (Ma et al. 2012) whereas CSF1 contains an intersubunit disulfide bond. The structure of the IL34:CSF1R complex shows a similar ligand-receptor assembly to that of CSF1:CSF1R.
Where:
  IL34 dimer = complex of 2 IL34
References, PMID: 20051473, 22483114, 22579672, 18467591
Leads to: step 2

2. IL34 dimer binds SDC1
Inputs: IL34 dimer [extracellular region] + SDC1 [plasma membrane]
Outputs: IL34 dimer:SDC1 [plasma membrane]
Interleukin-34 (IL34) is involved in the survival, proliferation and differentiation of monocytes and macrophages. Syndecan-1 (SDC1) is a cell surface proteoglycan that contains the chondroitin sulphate and primarily functions to link the cytoskeleton to the interstitial matrix. IL34 dimers can bind to the chondroitin sulphate of SDC1. Subsequently, SDC1 modulates IL34-induced CSF1R signaling pathways (Segaliny et al. 2015). Ultimately, these events lead to the release of pro-inflammatory chemokines regulating the innate immunity and inflammation.
Where:
  IL34 dimer:SDC1 = complex of IL34 dimer, SDC1
References, PMID: 25662098
Leads to: step 3

3. IL34 dimer:SDC1 binds CSF1R
Inputs: CSF1R + IL34 dimer:SDC1
Outputs: IL34 dimer:SDC1:CSF1R
Location: plasma membrane
Interleukin-34 (IL34) can bind Syndecan-1 (SDC1), a cell surface proteoglycan. Low levels of SDC1 may sequester IL34 at the cell surface and prevent it from binding Macrophage colony-stimulating factor 1 receptor (CSF1R), while high SDC1 levels may facilitate IL34-CSF1R signaling (Segaliny et al. 2015). Ultimately, these events lead to the release of pro-inflammatory chemokines regulating the innate immunity and inflammation. The precise interaction between IL34:SDC1 and CSF1R is unknown. Hence, this interaction is represented as an uncertain black box event.
Where:
  IL34 dimer:SDC1:CSF1R = complex of CSF1R, IL34 dimer:SDC1
References, PMID: 25662098

4. IL34 dimer binds PTPRZ1
Inputs: PTPRZ1 [plasma membrane] + IL34 dimer [extracellular region]
Outputs: IL34 dimer:PTPRZ1 [plasma membrane]
Interleukin-34 (IL34) signals via the Colony-stimulating factor-1 receptor (CSF1R). It can also bind Receptor-type protein-tyrosine phosphatase zeta (PTPRZ1), a cell surface chondroitin sulfate (CS) proteoglycan. PTPRZ1 is primarily expressed on neural progenitor and glial cells. IL34 selectively bound PTPRZ1 in CSF1R-deficient U251 human glioblastoma cell lysates, inhibiting proliferation, clonogenicity and motility, and promoting an increase in tyrosine phosphorylation of focal adhesion kinase 1 (PTK2) and paxillin (PXN) (Nandii et al. 2013).
Where:
  IL34 dimer:PTPRZ1 = complex of PTPRZ1, IL34 dimer
References, PMID: 23744080

5. IL34 dimer binds CSF1R
Inputs: CSF1R [plasma membrane] + IL34 dimer [extracellular region]
Outputs: CSF1R:IL34 dimer [plasma membrane]
The receptor for Interleukin-34 (IL34) is colony stimulating factor 1 receptor (CSF1R), also called macrophage colony stimulating factor receptor (M-CSF-R). Dimeric IL34 and CSF1 bind the same general region of CSF1R, interacting with overlapping but distinct epitopes. Ligand binding leads to receptor dimerisation (Ma et al. 2012, Liu et al. 2012). Like CSF1, IL34 stimulation of CSF1R leads to phosphorylation of extracellular signal-regulated kinase (ERK) 1 and 2 in human monocytes (Lin et al. 2008).
CSF1R activates several signaling pathways including JAK-STAT3, 5A/B, phosphorylation of PIK3R1, PLCG2, GRB2, SLA2 and CBL. PLCG2 phosphorylation leads to increassed production of the cellular signaling molecules diacylglycerol (DAG) and inositol 1,4,5 trisphosphate (IP3), which activate protein kinase C family members, especially PRKCD. Phosphorylation of PIK3R1, the regulatory subunit of phosphatidylinositol 3 kinase, leads to activation of the AKT1 signaling pathway. Activated CSF1R also mediates activation of MAPK1 (ERK2) or MAPK3 (ERK1) and the SRC family kinases SRC, FYN and YES1. Activated CSF1R binds GRB2 and promotes tyrosine phosphorylation of SHC1 and INPP5D (SHIP1). Signaling is down regulated by protein phosphatases such as INPP5D that can dephosphorylate the receptor and its downstream effectors.
Where:
  CSF1R:IL34 dimer = complex of CSF1R, IL34 dimer
References, PMID: 22483114, 23478061, 22579672, 18467591

6. Caspase-3 cleaves pro-interleukin-16
Inputs: IL16(1-1332)
Outputs: IL16(1212-1332) + IL16(1-1211)
Location: cytosol
Enzyme or catalyst: Caspase-3, cysteine-type endopeptidase activator activity involved in apoptotic process
The mature and biologically active secreted interleukin-16 (IL16) is a 13-kDa carboxy terminal peptide derived from a larger intracellular precursor protein. Cleavage of IL16 from the propeptide is mediated by caspase-3. IL16 is a chemoattractant for a variety of cell types that express the cell surface antigen CD4.
Where:
  Caspase-3 = complex of 2 Caspase-3 heterodimer
  Caspase-3 heterodimer = complex of CASP3(29-175), CASP3(176-277)
References, PMID: 9422780, 10857846
Leads to: step 7

7. Interleukin-16 is secreted
Inputs: IL16(1212-1332) [cytosol]
Outputs: IL16(1212-1332) [extracellular region]
Interleukin-16 (IL16) does not contain a consensus secretory leader sequence, and the mechanism for its release has not been elucidated. Amino-terminal deletions of IL16 reduce its capacity for secretion (Zhou et al. 1999), but the significance of this is unclear.
References, PMID: 10395686

8. CD4 binds Interleukin-16
Inputs: CD4 [plasma membrane] + IL16(1212-1332) [extracellular region]
Outputs: CD4:IL16(1212-1332) [plasma membrane]
CD4 is a receptor for Interleukin-16 (IL16), explaining how IL16 acts as a chemoattractant for a variety of CD4+ immune cells (Cruikshank et al. 2000, Cruikshank & Little 2008).
Signaling mediated by CD4 requires the amino acid sequence W345 to S350, located in the proximal end of the D4 domain. CD4 does not appear to require a co-receptor for IL16. Data from CD4 knockout mice suggests that there may be an additional IL16 receptor (Mathy et al. 2000).
Where:
  CD4:IL16(1212-1332) = complex of CD4, IL16(1212-1332)
References, PMID: 7615501, 10438516, 19265505, 10779741, 10857846

9. IL34 binds CSF1
Inputs: CSF1 + IL34
Outputs: IL34:CSF1
Location: extracellular region
Interleukin-34 (IL34) can bind Macrophage colony-stimulating factor 1 (CSF1) to form a heteromer, which subsequently binds CSF1R (Segaliny et al. 2015).
Where:
  IL34:CSF1 = complex of CSF1, IL34
References, PMID: 26095744
Leads to: step 10

10. IL34:CSF1 binds CSF1R
Inputs: CSF1R [plasma membrane] + IL34:CSF1 [extracellular region]
Outputs: IL34:CSF1:CSF1R [plasma membrane]
Interleukin-34 (IL34) can bind Macrophage colony-stimulating factor 1 (CSF1). The IL34:CSF1 heteromer may bind Macrophage colony-stimulating factor 1 receptor (CSF1R) facilitating receptor maturation and cellular trafficking. Consequently, downstream signaling pathways are activated (Segaliny et al. 2015). Ultimately, these events lead to the release of pro-inflammatory chemokines regulating the innate immunity and inflammation. The exact binding mechanism of IL34:CSF1 to CSF1R is unclear. Hence, this interaction is represented as a black box event.
Where:
  IL34:CSF1:CSF1R = complex of CSF1R, IL34:CSF1
References, PMID: 26095744

11. CSF3R binds CSF3 dimer
Inputs: CSF3 dimer [extracellular region] + CSF3R [plasma membrane]
Outputs: CSF3 dimer:CSF3R [plasma membrane]
The granulocyte colony-stimulating factor receptor (CSF3R, GCSFR, CD114) is a cell-surface receptor for the granulocyte colony-stimulating factor (CSF3, GCSF) (Larsen et al. 1990, Panopoulos & Watowich 2008). It is present on precursor cells in the bone marrow. CSF3 initiates cell proliferation and differentiation into mature neutrophilic granulocytes and macrophages.
CSF3 exists as a dimer and higher order oligomeric structures; only the dimer exhibits high affinity binding (Hiraoka & Anaguchi et al. 1994). CSF3R ligand-binding is associated with dimerization of the receptor (Aritomi et al. 1999, Tamada et al. 2006, Layton & Hall 2006) and signal transduction through Jak/STAT, Lyn and Erk1/2. Mutations in CSF3R are a cause of Kostmann syndrome, also known as severe congenital neutropenia (Zeidler & Welte 2002, Vandenberghe & Beel 2011).
Where:
  CSF3 dimer = complex of 2 CSF3
  CSF3 dimer:CSF3R = complex of CSF3 dimer, CSF3R
References, PMID: 16492764, 10537111, 2147944, 16720384, 11957189, 22053285, 7805849, 18400509
Leads to: step 12

12. CSF3 dimer:CSFR binds CSFR
Inputs: CSF3 dimer:CSF3R + CSF3R
Outputs: CSF3 dimer:2xCSF3R
Location: plasma membrane
CSF3R ligand-binding is associated with dimerization of the receptor (Aritomi et al. 1999, Tamada et al. 2006, Layton & Hall 2006) and signal transduction through Jak/STAT, Lyn and Erk1/2.
Where:
  CSF3 dimer:2xCSF3R = complex of CSF3 dimer:CSF3R, CSF3R
References, PMID: 16492764, 10537111, 16720384
Leads on, in another pathway, to: Phospho-STAT3 binds the promoter of the CEBPB gene (in Transcriptional regulation of granulopoiesis)

13. IFNL1 binds IL10RB:TYK2 and IFNLR1:JAK1
Inputs: IL10RB:TYK2 [plasma membrane] + IFNLR1:JAK1 [plasma membrane] + IFNL1 [extracellular region]
Outputs: IFNL1:IFNLR1:JAK1:IL10RB:TYK2 [plasma membrane]
Interferon lambda-1 (IFNL1) binds Interleukin-10 receptor subunit beta (IL10RB), which is associated with Non-receptor tyrosine-protein kinase TYK2 (TYK2), and Interferon lambda receptor-1 (IFNLR1), which is associated with Tyrosine-protein kinase JAK1 (JAK1). Interferon lambda-2 (IFNL2, IL28A), Interleukin-28B (IL28B, Interferon lambda-3) and Interferon lambda-1 (IFNL1, Interleukin-29) are related cytokines, collectively known as the type III interferons. They are distantly related to the type I interferons (IFNs) and are members of the class II cytokine family, which includes type I, II, and III interferons and the Interleukin-10 family (IL10, Interleukin-19 (IL19), Interleukin-20 (IL20), Interleukin-22 (IL22), Interleukin-24 (IL24), and Interleukin-26 (IL26)). They are encoded by genes that form a cluster on 19q13. Expression of all three IFNLs can be induced by viral infection. They share a heterodimeric class II cytokine receptor that consists of IFNLR1 and interleukin-10 receptor beta (IL10RB) (Kotenko et al. 2003, Sheppard et al. 2003). IL10RB is also part of the receptor complexes for IL10, IL22, IL24 and IL26. IFNL1, IFNL2 and IFNL3, like type I IFNs, can signal through ISRE regulatory sites and are likely to provide antiviral activity by the induction of at least a subset of IFN-stimulated genes (Dumoutier et al. 2004, Gad et al 2004, Sheppard et al. 2003).
Where:
  IL10RB:TYK2 = complex of TYK2, IL10RB
  IFNLR1:JAK1 = complex of IFNLR1, JAK1
  IFNL1:IFNLR1:JAK1:IL10RB:TYK2 = complex of IL10RB:TYK2, IFNLR1:JAK1, IFNL1
References, PMID: 23291588, 15166220, 12483210, 20712454, 12469119, 21716315
Follows, from another pathway: IL10RB binds TYK2 (in Interleukin-20 family signaling); JAK1 binds IFNLR1 (in Interleukin-20 family signaling)
Leads on, in another pathway, to: IFNL1:IFNLR1:JAK1:IL10RB:TYK2 phosphorylates JAK1,TYK2 (in Interleukin-20 family signaling)

14. Interleukin-32 binds proteinase-3
Inputs: PRTN3 + IL32
Outputs: IL32:PRTN3
Location: cytosol
IL-32 has properties of a typical pro-inflammatory mediator, stimulating TNF-alpha, IL-1beta and IL-8 production, and activating the NF-kappaB and p38 mitogen-activated protein (MAP) kinase pathways. It is produced mainly by T, natural killer, epithelial and monocyte cells after stimulation by Interleukin-2, Interleukin-18 or IFN-gamma (Kim et al. 2005). IL-32 can bind proteinase 3, a neutrophil-derived serine protease, but its (assumed) receptor is unknown.
Where:
  IL32:PRTN3 = complex of PRTN3, IL32
References, PMID: 15664165, 19137064, 16488976

15. TXLNA (IL14) binds syntaxin1A
Inputs: TXLNA [cytosol] + STX1A [plasma membrane]
Outputs: TXLNA:STX1A [plasma membrane]
Inhibitors (-): STXA1:SNAP25,STXBP2, VAMP2 [plasma membrane]
Interleukin-14, renamed alpha-taxilin (TXLNA) was originally described as High molecular weight B-cell growth factor (Ambrus et al. 1994). TXLNA binds several forms of syntaxin (Nogami et al. 2003), but not when they are complexed with SNAP25, VAMP2 or STXBP1, suggesting that TXLNA interacts with syntaxins outside the SNARE complex. This observation and a predicted role in intracellular vesicle trafficking led to renaming of the gene. Txlna transgenic mice show a phenotype similar to systemic lupus erythematosus and Sjogren's syndrome (Shen et al. 2006).
Where:
  TXLNA:STX1A = complex of TXLNA, STX1A
  STXA1:SNAP25,STXBP2, VAMP2 = complex of SNAP25,STXBP2, VAMP2, STX1A
  SNAP25,STXBP2, VAMP2 = any of SNAP25 {S-palmitoyl-L-cysteine at 85, S-palmitoyl-L-cysteine at 88, S-palmitoyl-L-cysteine at 90, S-palmitoyl-L-cysteine at 92}, STXBP2, VAMP2
References, PMID: 17015757, 8327514, 12558796

16. TXLNA (IL14) binds syntaxin3
Inputs: TXLNA [cytosol] + STX3 [plasma membrane]
Outputs: TXLNA:STX3 [plasma membrane]
Interleukin-14, renamed alpha-taxilin (TXLNA) was originally described as High molecular weight B-cell growth factor (Ambrus et al. 1994). TXLNA binds several forms of syntaxin (Nogami et al. 2003), but not when they are complexed with SNAP25, VAMP2 or STXBP1, suggesting that TXLNA interacts with syntaxins outside the SNARE complex. This observation and a predicted role in intracellular vesicle trafficking led to renaming of the gene. Txlna transgenic mice show a phenotype similar to systemic lupus erythematosus and Sjogren's syndrome (Shen et al. 2006).
Where:
  TXLNA:STX3 = complex of TXLNA, STX3
References, PMID: 17015757, 8327514, 12558796

17. TXLNA (IL14) binds syntaxin4
Inputs: TXLNA [cytosol] + STX4 [plasma membrane]
Outputs: TXLNA:STX4 [plasma membrane]
Interleukin-14, renamed alpha-taxilin (TXLNA) was originally described as High molecular weight B-cell growth factor (Ambrus et al. 1994). TXLNA binds several forms of syntaxin (Nogami et al. 2003), but not when they are complexed with SNAP25, VAMP2 or STXBP1, suggesting that TXLNA interacts with syntaxins outside the SNARE complex. This observation and a predicted role in intracellular vesicle trafficking led to renaming of the gene. Txlna transgenic mice show a phenotype similar to systemic lupus erythematosus and Sjogren's syndrome (Shen et al. 2006).
Where:
  TXLNA:STX4 = complex of TXLNA, STX4
References, PMID: 17015757, 8327514, 12558796

Participating genes (24): CASP3, CD4, CSF1, CSF1R, CSF3, CSF3R, IFNL1, IFNLR1, IL10RB, IL16, IL32, IL34, JAK1, PRTN3, PTPRZ1, SDC1, SNAP25, STX1A, STX3, STX4, STXBP2, TXLNA, TYK2, VAMP2